Curated chemical-gene interactions, Comparative Toxicogenomics Database
Organism: Homo sapiens

The compound results in increased expression of mRNA:
- AK4, ALDH1A3, ALS2CL, ANGPTL4, ATAD2, ATF3, AURKB, AXL, BAX, BCAR3, BTG2, CCNE2, CDK6, CDKN1A, CMBL, COCH, CYP1B1, DDB2, DGKA, DLGAP5, DNAI3, DPYSL3, ERO1A, FAS, FBXO22, GADD45A, GCNT3, GDF15, GPR87, H1-2, KRT15, LAMA3, MAP3K8, MDM2, NCAPD2, NINJ1, NTPCR, PDIA5, PDLIM1, PHLDA3, PIDD1, PIR, PLEC, PMAIP1, PPM1D, PRC1, PRDM1, RPS27L, RRM2B, SERPINB5, SESN1, SFN, SLCO2B1, SULF2, TIGAR, TIPARP, TNFRSF10B, TNFSF9, TP53INP1, TRIAP1, ZMAT3 (PMID 25596134)

The compound results in decreased expression of mRNA:
- AKR1C2, ALDH18A1, ASNS, BEND5, BMF, COL4A1, CTH, CTSC, DLX1, EFNA1, GABARAPL1, GALNT16, GOT1, HMOX1, HSPA1B, KAT6B, KDM3A, MXI1, NQO1, NREP, P4HA1, PANK1, PRKAB2, PSAT1, RARA, SH3TC1, SLC27A2, SLC6A9, SMAP1, TRAFD1, UBE2O, YARS1 (PMID 25596134)

The compound affects the activity of protein:
- AHR, PPARG, TP53 (PMID 25596134)

The compound results in decreased activity of protein:
- CYP2C9, CYP3A4 (PMID 17162464)

The compound results in increased secretion of protein:
- IL19, LCN2 (PMID 24714768)

Interactions in context:
- the compound binds to and results in decreased activity of PGR protein (PMID 25752796)
- the compound binds to and results in decreased activity of THRA protein (PMID 25752796)

Effects on cell and tissue processes:
- the compound results in decreased lactate biosynthetic process, in Kidney Tubules, Proximal, Cell Line, Transformed (PMID 25536518)
- Oxygen deficiency promotes the reaction [the compound results in decreased lactate biosynthetic process], in Kidney Tubules, Proximal, Cell Line, Transformed (PMID 25536518)

Compound: adefovir dipivoxil (MeSH C106812)
